Compound: Zoapatanol
KEGG compound C09205

[Properties]
- Formula: C20H34O4
- Exact mass: 338.2457
- Mol weight: 338.48

[Classification]
- Phytochemical compounds > Terpenoids > Diterpenoids (C20) > Others

[Cross-references]
- CAS: 71117-51-6
- PubChem: 11396
- ChEBI: 10123
- KNApSAcK: C00003495
- J-GLOBAL: J20.217G
